Source: MetaCyc pathway diagram

Processes:
1. 3-methyl-2-oxobutanoate + H2O + acetyl-CoA => coenzyme A + H+ + (2S)-2-isopropylmalate
   catalysed by: LeuA (inhibited by leu)
2. (2S)-2-isopropylmalate => H2O + 2-isopropylmaleate
   catalysed by: 3-isopropylmalate dehydratase; isopropylmalate isomerase (LeuD, LeuC)
3. H2O + 2-isopropylmaleate => (2R,3S)-3-isopropylmalate
   catalysed by: isopropylmalate isomerase (LeuD, LeuC)
4. (2R,3S)-3-isopropylmalate + NAD+ <=> H+ + NADH + (2S)-2-isopropyl-3-oxosuccinate
   catalysed by: LeuB; HphB; 3-methylmalate dehydrogenase / 3-isopropylmalate dehydrogenase; DmlA
5. H+ + (2S)-2-isopropyl-3-oxosuccinate => 4-methyl-2-oxopentanoate + CO2
6. H+ + 4-methyl-2-oxopentanoate => CO2 + 3-methylbutanal
   catalysed by: KdcA; 2-keto-methylvalerate decarboxylase / keto-isocaproate decarboxylase
7. 3-methylbutanal + H+ + NADH => NAD+ + 3-methylbutanol
   catalysed by: alcohol dehydrogenase 2; alcohol dehydrogenase III; alcohol dehydrogenase I; S-hydroxymethyl-glutathione dehydrogenase/S-nitrosoglutathione dehydrogenase; alcohol dehydrogenase II; alcohol dehydrogenase IV; alcohol dehydrogenase V

This is the pathway 3-methylbutanol biosynthesis (engineered)

Identifier: PWY-6871
